Text mining of the figure suggests these Homo sapiens genes: PATJ, AFP, ITGB2, APC
Text mining of the figure suggests these Mus musculus genes: cab, Patj, Par3, Afp, Itgb2, Apc

Caption: . DAVID KEGG pathway analysis; miR targeted genes (red star) are involved in the Hippo Signaling Pathway.
Paper: Circulating microRNAs and association with methacholine PC20 in the Childhood Asthma Management Program (CAMP) cohort. Joshua S. Davis, et al. PLoS One. 2017;12(7):e0180329. PMC5531511, F4
Pathway figure: Circulating microRNAs and association with methacholine PC20 in the Childhood Asthma Management Program (CAMP) cohort
